MASP1
Type: protein
Organism: Homo sapiens
Identifier: P48740
Protein name: Mannan-binding lectin serine protease 1

Targets:
1. MASP1 is a component of Ficolin lectin-protease complex (complex). PMID 16116205
2. MASP1 up-regulates the activity of C2 by cleavage at Arg243, Ser20. PMID 11907111
3. MASP1 up-regulates the activity of C4A by cleavage at Gly1446, Arg756, Arg679. PMID 9087411
4. MASP1 up-regulates the activity of C4B by cleavage at Arg679, Gly1446, Arg756. PMID 9087411